AT4G16155, dihydrolipoyl dehydrogenase (Arabidopsis thaliana)

Lipid-related gene in the LIPID MAPS Proteome Database (LMP010141). Gene ID 827307. UniProt F4JLP5.

Alternate names: dihydrolipoyl dehydrogenase
EC Number: 1.8.1.4
Catalytic Activity: Protein N(6)-(dihydrolipoyl)lysine + NAD(+) = protein N(6)-(lipoyl)lysine + NADH.
Cofactor: Name=FAD; Xref=ChEBI:CHEBI:57692; Evidence={ECO:0000250}; Note=Binds 1 FAD per subunit. {ECO:0000250};
Disruption Phenotype: Arsenate hypersensitivity. {ECO:0000269 PubMed:20488895}.
Function: Lipoamide dehydrogenase is a component of the plastidial pyruvate dehydrogenase complex (PDC). {ECO:0000269 PubMed:11056213}.
Similarity: Belongs to the class-I pyridine nucleotide-disulfide oxidoreductase family. {ECO:0000305}.
Subcellular Location: Plastid, chloroplast stroma {ECO:0000250}.
Subunit: Homodimer (By similarity). Part of the plastidial pyruvate dehydrogenase complex (PDC) containing multiple copies of three enzymatic components: pyruvate dehydrogenase (E1), dihydrolipoamide acetyltransferase (E2) and lipoamide dehydrogenase (E3). {ECO:0000250}.
Tissue Specificity: Expressed mainly in flower buds and immature siliques, and to a lesser extend in flowers. {ECO:0000269 PubMed:11056213}.
KEGG pathways: Carbon metabolism; Citrate cycle (TCA cycle); Glycine, serine and threonine metabolism; Glycolysis / Gluconeogenesis
GO function: dihydrolipoyl dehydrogenase activity (IEA); flavin adenine dinucleotide binding (IEA)
GO process: cell redox homeostasis (IEA); response to arsenic-containing substance (IMP)
GO component: chloroplast (IDA); chloroplast envelope (IDA); chloroplast stroma (IDA)
Domains: FAD-dependent pyridine nucleotide-disulphide oxidoreductase; FAD/NAD-linked reductase, dimerisation domain; Pyridine nucleotide-disulphide oxidoreductase, FAD/NAD(P)-binding domain; Pyridine nucleotide-disulphide oxidoreductase, NAD-binding domain; Pyridine nucleotide-disulphide oxidoreductase, class I, active site; Pyridine nucleotide-disulphide oxidoreductase, dimerisation domain